Organism: Rhodopseudomonas palustris (strain TIE-1)

Sub-pathway: phosphatidylethanolamine from CDP-diacylglycerol
Step 2 of 2: Phosphatidylserine decarboxylase proenzyme, gene psd (Rpal_2217), UniProt B3QCT3, EC 4.1.1.65
  a 1,2-diacyl-sn-glycero-3-phospho-L-serine + H(+) = a 1,2-diacyl-sn-glycero-3-phosphoethanolamine + CO2 [RHEA:20828]
  Cofactors: pyruvate
  Location: Cell membrane; Peripheral membrane protein
  Function: Catalyzes the formation of phosphatidylethanolamine (PtdEtn) from phosphatidylserine (PtdSer).
  Evidence for the pathway: by sequence model

Pathway: phosphatidylethanolamine biosynthesis (phospholipid metabolism) in Rhodopseudomonas palustris (strain TIE-1).
